MNXR119893: 1-acylglycerophosphocholine O-acyltransferase

Reaction: a [glycerolipid]-ricinoleate (MNXM147409) + CoA (MNXM727276) = (12R)-hydroxy-(9Z)-octadecenoyl-CoA (MNXM147608) + a glycerolipid (MNXM55310)
Not balanced or not checked.
Compounds:
- a [glycerolipid]-ricinoleate (MNXM147409; metacycM:CPD-17396), C18H33O2*, charge 0, SMILES [*]C(=O)CCCCCCC/C=C\C[C@H](O)CCCCCC
- CoA (MNXM727276; chebi:57287), C21H32N7O16P3S, charge -4, SMILES CC(C)(COP(=O)([O-])OP(=O)([O-])OC[C@H]1O[C@@H](N2C=NC3=C2N=CN=C3N)[C@H](O)[C@@H]1OP(=O)([O-])[O-])[C@@H](O)C(=O)NCCC(=O)NCCS
- (12R)-hydroxy-(9Z)-octadecenoyl-CoA (MNXM147608; chebi:139559), C39H64N7O18P3S, charge -4, SMILES CCCCCC[C@@H](O)C/C=C\CCCCCCCC(=O)SCCNC(=O)CCNC(=O)[C@H](O)C(C)(C)COP(=O)([O-])OP(=O)([O-])OC[C@H]1O[C@@H](N2C=NC3=C2N=CN=C3N)[C@H](O)[C@@H]1OP(=O)([O-])[O-]
- a glycerolipid (MNXM55310; metacycM:Glycerolipids), H4*, charge 0, SMILES [H][*]([H])([H])[H]
EC numbers: 2.3.1.23 (1-acylglycerophosphocholine O-acyltransferase)

The same reaction in each source database:
- MetaCyc RXN-16151: ricinoleoyl-CoA + a glycerolipid <=> a [glycerolipid]-ricinoleate + coenzyme A
